MNXR194632: reaction in the MetaNetX namespace

Reaction: 2 dopamine = 2 tyramine + O2
Mass and charge balanced.

The same reaction in each source database:
- Rhea 66596: 2 tyramine + O2 = 2 dopamine
